N-acetyl-D-galactosamine 6-sulfate 6-sulfohydrolase
KEGG reaction R07806

Equation
G01945 + H2O <=> G01977 + Sulfate

Compounds
* H2O (C00001, H2O)
* Sulfate (C00059, H2SO4)

Pathways
* Glycosaminoglycan degradation (map00531)
* Metabolic pathways (map01100)

Modules
* Keratan sulfate degradation (M00079)

Enzymes
* N-acetylgalactosamine-6-sulfatase (EC 3.1.6.4)

Orthologs
* N-acetylgalactosamine-6-sulfatase (GALNS, K01132): human GALNS
